# scd1

Organism: Schizosaccharomyces pombe
Source: Gene Ontology annotations (PomBase)

Targets (1):
- cdc42 (SPAC110.03), Rho family GTPase Cdc42: target of guanyl-nucleotide exchange factor activity, experiment, during or as part of establishment of cell polarity, PMID 7923372

Regulator gene: SPAC16E8.09, RhoGEF Scd1
